Regulon: ArgR regulon
Species: Glaciecola sp. HTCC2999
Database: RegPrecise 3
Biological process: Arginine biosynthesis; Arginine degradation
Effector: Arginine
Regulator family: ArgR
Regulator locus tag: GHTCC_010100007107
Regulog: ArgR - Alteromonadales
Regulator type: Transcription factor
Regulation mode: repressor (activator)
Size: 11 genes in 3 operons
Method: comparative genomics reconstruction; positions are relative to the first gene's start codon

Regulated operons:
Operon argC-argB-argF-argG-argH-argA
  Sites: AATGAATATTTATACATT at -259 (score 5); TTTGCATAAATATTATAT at -238 (score 4.3)
  argC (GHTCC_010100002119): N-acetyl-gamma-glutamyl-phosphate reductase (EC 1.2.1.38)
  argB (GHTCC_010100002114): Acetylglutamate kinase (EC 2.7.2.8)
  argF (GHTCC_010100002109): Ornithine carbamoyltransferase (EC 2.1.3.3)
  argG (GHTCC_010100002104): Argininosuccinate synthase (EC 6.3.4.5)
  argH (GHTCC_010100002099): Argininosuccinate lyase (EC 4.3.2.1) / N-acetylglutamate synthase (EC 2.3.1.1)
  argA (GHTCC_010100002094): N-acetylglutamate synthase (EC 2.3.1.1)
Operon astC-astA-astD
  Site: TTTACATACTTATGCGAA at -128 (score 4.3)
  astC (GHTCC_010100002009): Succinylornithine transaminase (EC 2.6.1.81)
  astA (GHTCC_010100002004): Arginine N-succinyltransferase (EC 2.3.1.109)
  astD (GHTCC_010100001999): Succinylglutamic semialdehyde dehydrogenase (EC 1.2.1.71)
Operon gltB-gltD
  Site: ATTGCATAAAAATTCTAA at -310 (score 4.8)
  gltB (GHTCC_010100000995): Glutamate synthase [NADPH] large chain (EC 1.4.1.13)
  gltD (GHTCC_010100001000): Glutamate synthase [NADPH] small chain (EC 1.4.1.13)
